BioModels BIOMD0000000405: Cookson2011_EnzymaticQueueingCoupling

Organism: cellular organisms
Publication: PMID 22186735
Annotated as: GO:0050790

This model is from the article:
Queueing up for enzymatic processing: correlated signaling through coupled degradation.
Natalie A Cookson, William H Mather, Tal Danino, Octavio Mondragón-Palomino, Ruth J Williams, Lev S Tsimring, & Jeff Hasty Molecular Systems Biology2011; 7:561; DOI:10.1038/msb.2011.94
Abstract:
High-throughput technologies have led to the generation of complex wiring diagrams as a post-sequencing paradigm for depicting the interactions between vast and diverse cellular species. While these diagrams are useful for analyzing biological systems on a large scale, a detailed understanding of the molecular mechanisms that underlie the observed network connections is critical for the further development of systems and synthetic biology. Here, we use queueing theory to investigate how ‘waiting lines’ can lead to correlations between protein ‘customers’ that are coupled solely through a downstream set of enzymatic ‘servers’. Using the E. coli ClpXP degradation machine as a model processing system, we observe significant cross-talk between two networks that are indirectly coupled through a common set of processors. We further illustrate the implications of enzymatic queueing using a synthetic biology application, in which two independent synthetic networks demonstrate synchronized behavior when common ClpXP machinery is overburdened. Our results demonstrate that such post-translational processes can lead to dynamic connections in cellular networks and may provide a mechanistic understanding of existing but currently inexplicable links.
Note:
Individual stochastic trajectories for a queueing system in three different conditions, 1) Underloaded, 2) Balanced and 3) Overloaded, demonstrate correlation resonance. The parameter values in this model correspond to the Balanced Condition.

Compartments: compartment (size 1)

Species
- x1: symbol species_1; initial 0; CHEBI:36080
- x2: symbol species_2; initial 0; CHEBI:36080
- E1: symbol species_3; initial 0
- E2: symbol species_4; initial 0
- E: symbol species_5; initial 100
- E+x1: symbol species_6; initial 1; GO:0043234

Reactions
1. binding1: x1 + E => E1
   rate = compartment_1 * parameter_4 * species_1 * species_5
2. binding2: x2 + E => E2
   rate = compartment_1 * parameter_4 * species_2 * species_5
3. production1 (production): (nothing) => x1
   rate = compartment_1 * function_1(parameter_1)
4. production2 (production): (nothing) => x2
   rate = compartment_1 * function_1(parameter_2)
5. degradation1 (degradation): E1 => E
   rate = compartment_1 * parameter_3 * species_3
6. degradation2 (degradation): E2 => E
   rate = compartment_1 * parameter_3 * species_4
7. dilution1 (degradation): x1 => (nothing)
   rate = compartment_1 * parameter_5 * species_1
8. dilution2 (degradation): x2 => (nothing)
   rate = compartment_1 * parameter_5 * species_2

Functions
- function_1(v) = v

Parameters
parameter_1 (lambda1) = 500; parameter_2 (lambda2) = 500; parameter_3 (mu) = 10; parameter_4 (Kp) = 1000; parameter_5 (g) = 0.0346574